A compound

## Properties
  Formula: C29H44O11
  Exact mass: 568.2884
  Mol weight: 568.65

## Classification
  Phytochemical compounds > Terpenoids > Steroids > Cardanolide
  Glycosides > O-glycosides > Cardiac glycosides

This compound is Sarmentoloside.
KEGG compound C08878
Also called: Sarmentologenin 3-O-(6-deoxy-alpha-L-taloside)

## Cross-references
  CAS: 6847-59-2
  PubChem: 11071
  KNApSAcK: C00003635
  NIKKAJI: J2.767.256F
